IFN regulatory factors (interferon regulatory factors)
Signalling relations curated in SPIKE. Organism: Homo sapiens.

- Family with members: IRF2, IRF1, IRF4, IRF8, IRF3, IRF7, IRF5, IRF9, IRF6